Reaction: ATP + Deoxy-Ribonucleoside-Monophosphates = ADP + Deoxy-Ribonucleoside-Diphosphates
Not balanced or not checked.
Compounds:
- ATP (MNXM3; chebi:30616), C10H12N5O13P3, charge -4, SMILES NC1=NC=NC2=C1N=CN2[C@@H]1O[C@H](COP(=O)([O-])OP(=O)([O-])OP(=O)([O-])[O-])[C@@H](O)[C@H]1O
- Deoxy-Ribonucleoside-Monophosphates (MNXM507649; seedM:cpd26940), C5H8O6P*, charge -2, SMILES [*][C@H]1C[C@H](O)[C@@H](COP(=O)([O-])[O-])O1
- ADP (MNXM40333; chebi:456216), C10H12N5O10P2, charge -3, SMILES NC1=NC=NC2=C1N=CN2[C@@H]1O[C@H](COP(=O)([O-])OP(=O)([O-])[O-])[C@@H](O)[C@H]1O
- Deoxy-Ribonucleoside-Diphosphates (MNXM732588; seedM:cpd26939), C5H9O9P2*, charge -2, SMILES [*][C@H]1C[C@H](O)[C@@H](COP(=O)([O-])OP(=O)([O-])O)O1

The same reaction in each source database:
- ModelSEED: ATP + H+ + Deoxy-Ribonucleoside-Monophosphates = ADP + Deoxy-Ribonucleoside-Diphosphates

Names: deoxyribonucleoside monophosphokinase; (deoxy)nucleoside-phosphate kinase; ATP:deoxynucleoside-phosphate phosphotransferase; DEOXYNUCLEOSIDE-PHOSPHATE-KINASE-RXN.c; deoxynucleoside monophosphate kinase; deoxynucleoside-5'-monophosphate kinase
EC numbers: 2.7.4.13 ((deoxy)nucleoside-phosphate kinase)
Source identifiers: ModelSEED rxn19458
MetaNetX MNXR175400
